Matrix metallopeptidase 2 (Gelatinase A, 72kDa gelatinase, 72kDa type IV collagenase) (gene MMP2, UniProt A6QPN5, BMDBP01046)

Organism: Bos taurus
Type: enzyme
General function: Involved in calcium ion binding

Associated metabolites
Calcium; Zinc